# LILRA2
Organism: Homo sapiens
Identifier: Q8N149
Protein name: Leukocyte immunoglobulin-like receptor subfamily A member 2

Regulation collected from pathway and interaction resources:
FCGRT (IgG receptor FcRn large subunit p51) acts on LILRA2 [Cellinker, Wojtowicz2020; PMID 32822567]
MOG (Myelin-oligodendrocyte glycoprotein) acts on LILRA2 [Cellinker, Wojtowicz2020; PMID 32822567]

Intercellular roles and location: adhesion, cell adhesion, cell surface, extracellular, plasma membrane, plasma membrane transmembrane, receptor, secreted, transmembrane, transmembrane predicted